One subsystem of Published model mus_musculus, a genome-scale metabolic model of an organism that the file does not name: 9 reactions.
The model file names no subsystems; reactions are grouped by the subsystem or pathway that their identifiers have in BiGG, VMH, KEGG or MetaCyc, so a group may be only a fragment of its pathway.

1. 1-Acyl-glycerone-3-phosphate:long-chain-alcohol
   Long-chain alcohol + Acylglycerone phosphate => Long-chain acid anion + O-Alkylglycerone phosphate  (cytosol)

2. Acetyl-CoA:1-alkyl-sn-glycero-3-phosphate 2-O-acetyltransferase
   Acyl-CoA + 1-Alkyl-sn-glycero-3-phosphate => 2-Acyl-1-alkyl-sn-glycero-3-phosphate  (cytosol)

3. 1-Alkyl-2-acyl-sn-glycero-3-phosphate phosphohydrolase
   H2O + 2-Acyl-1-alkyl-sn-glycero-3-phosphate => 1-Alkyl-2-acylglycerol  (cytosol)

4. 1-Alkyl-2-acetyl-sn-glycero-3-phosphocholine acetohydrolase
   H2O + 2-Acetyl-1-alkyl-sn-glycero-3-phosphocholine => Acetate + 1-Organyl-2-lyso-sn-glycero-3-phosphocholine  (cytosol)

5. Plasmenylethanolamine 2-acylhydrolase
   H2O + O-1-Alk-1-enyl-2-acyl-sn-glycero-3-phosphoethanolamine => Carboxylate + 1-(1-Alkenyl)-sn-glycero-3-phosphoethanolamine  (cytosol)

6. Lysoplasmalogen ethanolamine phosphohydrolase
   H2O + 1-(1-Alkenyl)-sn-glycero-3-phosphoethanolamine => Ethanolamine phosphate + 1-(1-Alkenyl)-sn-glycerol  (cytosol)

7. 1-(1-Alkenyl)-sn-glycero-3-phosphoethanolamine ethanolaminehydrolase
   H2O + 1-(1-Alkenyl)-sn-glycero-3-phosphoethanolamine => Ethanolamine + 1-(1-Alkenyl)-sn-glycero-3-phosphate  (cytosol)

8. rxn07262
   H2O + O-1-Alk-1-enyl-2-acyl-sn-glycero-3-phosphoethanolamine => Ethanolamine + 2-Acyl-1-(1-alkenyl)-sn-glycero-3-phosphate  (cytosol)

9. Plasmanylcholine 2-acylhydrolase
   H2O + 1-Radyl-2-acyl-sn-glycero-3-phosphocholine => Carboxylate + 1-Organyl-2-lyso-sn-glycero-3-phosphocholine  (cytosol)

Subsystem: Ether lipid metabolism